ZDB-PUB-090422-15 tcf7l2
GO-CAM causal activity model. Organism: Danio rerio.
Gene products: tcf7l2

Activities:
1. activity of tcf7l2 [PMID 19374549]
   part of: canonical Wnt signaling pathway (part of digestive system development) [PMID 19374549]